MNXR197051: dolichyl-P-Man:Man7GlcNAc2-PP-dolichol alpha-1,6-mannosyltransferase

Reaction: alpha-D-Man-a-(1->2)-alpha-D-Man-(1->2)-alpha-D-Man-(1->3)-[alpha-D-Man-(1->2)-alpha-D-Man-(1->3)-[alpha-D-Man-(1->6)]-alpha-D-Man-(1->6)]-beta-D-Man-(1->4)-beta-D-GlcNAc-(1->4)-alpha-D-GlcNAc-diphosphodolichol + H(+) + C80 dolichol phosphate = alpha-D-Man-(1->2)-alpha-D-Man-(1->2)-alpha-D-Man-(1->3)-[alpha-D-Man-(1->2)-alpha-D-Man-(1->3)-alpha-D-Man-(1->6)]-beta-D-Man-(1->4)-beta-D-GlcNAc-(1->4)-alpha-D-GlcNAc-diphosphodolichol + a dolichyl beta-D-mannosyl phosphate
Mass and charge balanced.
EC numbers: 2.4.1.260 (dolichyl-P-Man:Man7GlcNAc2-PP-dolichol alpha-1,6-mannosyltransferase)

The same reaction in each source database:
- MetaCyc RXN-5468: a dolichyl beta-D-mannosyl phosphate + alpha-D-Man-(1->2)-alpha-D-Man-(1->2)-alpha-D-Man-(1->3)-[alpha-D-Man-(1->2)-alpha-D-Man-(1->3)-alpha-D-Man-(1->6)]-beta-D-Man-(1->4)-beta-D-GlcNAc-(1->4)-alpha-D-GlcNAc-diphosphodolichol => alpha-D-Man-a-(1->2)-alpha-D-Man-(1->2)-alpha-D-Man-(1->3)-[alpha-D-Man-(1->2)-alpha-D-Man-(1->3)-[alpha-D-Man-(1->6)]-alpha-D-Man-(1->6)]-beta-D-Man-(1->4)-beta-D-GlcNAc-(1->4)-alpha-D-GlcNAc-diphosphodolichol + a dolichyl phosphate + H+
